A drug

Properties:
- Formula: C158H263N49O50S3
- Exact mass: 3742.8706
- Mol weight: 3745.28
- Type: Peptide Modified peptide
- Sequence: GLSKGCFGLK LDRIGSMSGL GCPSLRDPRP NAPSTSA (dislfide brige: 6-22)

Efficacy:
- Antihypertensive, Diuretic, Atrial natriuretic peptide receptor agonist

Targets:
- NPR1

Pathways of the targets:
- cGMP-PKG signaling pathway (hsa04022)
- Vascular smooth muscle contraction (hsa04270)

The drug described above: Cenderitide (USAN)
KEGG drug D10063

Classification:
- Target-based classification of drugs > Protein kinases > Serine/threonine kinases > Other > NPR1

Comment:
- designer natriuretic peptide
- Treatment of acute, decompensated heart failure

Cross-references:
- PubChem: 135626783
